A drug

Properties
Formula: C17H19F2N3O3. HCl
Exact mass: 387.1161
Mol weight: 387.81

Efficacy
Antibacterial, Nucleic acid biosynthesis inhibitor

Targets
DNA gyrase

Class
Antibacterial
DG01550  Quinolone
DG01549  Fluoroquinolone

The drug described above: Lomefloxacin hydrochloride (JAN/USAN)
KEGG drug D00873
Also called: Maxaquin (TN)

Classification
Anatomical Therapeutic Chemical (ATC) classification > J ANTIINFECTIVES FOR SYSTEMIC USE > J01 ANTIBACTERIALS FOR SYSTEMIC USE > J01M QUINOLONE ANTIBACTERIALS > J01MA Fluoroquinolones > J01MA07 Lomefloxacin
Anatomical Therapeutic Chemical (ATC) classification > S SENSORY ORGANS > S01 OPHTHALMOLOGICALS > S01A ANTIINFECTIVES > S01AE Fluoroquinolones > S01AE04 Lomefloxacin
Therapeutic category of drugs in Japan > 1  Agents affecting nervous system and sensory organs > 13  Agents affecting sensory organs > 131  Ophthalmic agents > 1319  Others
Therapeutic category of drugs in Japan > 1  Agents affecting nervous system and sensory organs > 13  Agents affecting sensory organs > 132  Otic and nasal agents > 1329  Others
Therapeutic category of drugs in Japan > 6  Agents against pathologic organisms and parasites > 62  Chemotherapeutics > 624  Synthetic antibacterials > 6241  Pyridonecarboxylic acids
Drug groups > Antibacterial > DG01550  Quinolone > DG01549  Fluoroquinolone > DG00621  Lomefloxacin
Drug classes > Antibacterial > DG01549  Fluoroquinolone
Antimicrobials > Antibacterials > Nucleic acid synthesis inhibitor > Fluoroquinolone

Comment
Same as: C08053
Therapeutic category: 1319 1329 6241
ATC code: J01MA07 S01AE04
Chemical structure group: DG00621
Product (DG00621): D00873<JP>

Cross-references
CAS: 98079-52-8
PubChem: 7847938
ChEBI: 6518
LigandBox: D00873
J-GLOBAL: J252.864I
